Glc-beta-(1,6)-Glc-alpha-(1,4)-GlcA-beta-(1,2)-D-Man-alpha-(1,3)-D-Glc-beta-(1,4)-Glc-alpha-1-diphosphoundecaprenol (cpd23579) in ModelSEED biochemistry

formula C91H147O38P2, charge -3, mass 1912.0; SMILES C/C=C(/C)CC/C=C(/C)CC/C=C(/C)CC/C=C(/C)CC/C=C(/C)CC/C=C(/C)CC/C=C(/C)CC/C=C(/C)CC/C=C(\C)CC/C=C(\C)CC/C=C(\C)COP(=O)([O-])OP(=O)([O-])O[C@H]1O[C@H](CO)[C@@H](O[C@@H]2O[C@H](CO)[C@@H](O)[C@H](O[C@H]3O[C@H](CO)[C@@H](O)[C@H](O)[C@@H]3O[C@@H]3O[C@H](C(=O)[O-])[C@@H](O[C@H]4O[C@H](CO[C@@H]5O[C@H](CO)[C@@H](O)[C@H](O)[C@H]5O)[C@@H](O)[C@H](O)[C@H]4O)[C@H](O)[C@H]3O)[C@H]2O)[C@H](O)[C@H]1O; InChIKey VXAMHCGLLLDONZ-QYKKZAPKSA-K

Synonyms: beta-D-Glc-(1->6)-alpha-D-Glc-(1->4)-beta-D-GlcA-(1->2)-alpha-D-Man-(1->3)-beta-D-Glc-(1->4)-alpha-Glc-PP-Und; beta-D-glucosyl-(1,6)-alpha-D-glucosyl-(1,2)-beta-D-glucuronate-(1,2)-alpha-D-mannosyl-(1,3)-beta-D-glucosyl-(1,4)-alpha-D-glucosyl-PP-Und; beta-D-glucosyl-(1,6)-alpha-D-glucosyl-(1,2)-beta-D-glucuronate-(1,2)-alpha-D-mannosyl-(1,3)-beta-D-glucosyl-(1,4)-alpha-D-glucosyl-diphosphoundecaprenol

MetaCyc CPD-12785

Formed in:
- Glc-alpha-(1,4)-GlcA-beta-(1,2)-D-Man-alpha-(1,3)-D-Glc-beta-(1,4)-Glc-alpha-1-diphosphoundecaprenol + UDP-GLUCOSE <=> UDP + H+ + Glc-beta-(1,6)-Glc-alpha-(1,4)-GlcA-beta-(1,2)-D-Man-alpha-(1,3)-D-Glc-beta-(1,4)-Glc-alpha-1-diphosphoundecaprenol (rxn22156)
- UDP-glucose + Glc-alpha-(1,4)-GlcA-beta-(1,2)-D-Man-alpha-(1,3)-D-Glc-beta-(1,4)-Glc-alpha-1-diphosphoundecaprenol <=> UDP + H+ + Glc-beta-(1,6)-Glc-alpha-(1,4)-GlcA-beta-(1,2)-D-Man-alpha-(1,3)-D-Glc-beta-(1,4)-Glc-alpha-1-diphosphoundecaprenol (rxn37096)
Consumed in:
- dTDP-rhamnose + Glc-beta-(1,6)-Glc-alpha-(1,4)-GlcA-beta-(1,2)-D-Man-alpha-(1,3)-D-Glc-beta-(1,4)-Glc-alpha-1-diphosphoundecaprenol <=> H+ + dTDP + L-Rha-beta-(1,6)-Glc-beta-(1,6)-Glc-alpha-(1,4)-GlcA-beta-(1,2)-D-Man-alpha-(1,3)-D-Glc-beta-(1,4)-Glc-alpha-1-diphosphoundecaprenol (rxn22158)